A drug

[Properties]
  Formula: C19H25N6O5S2. HCl. Cl. H2O
  Exact mass: 570.0889
  Mol weight: 571.50

[Efficacy]
  Antibacterial, Cell wall biosynthesis inhibitor

[Diseases]
  Uncomplicated and complicated urinary tract infections

[Targets]
  penicillin binding protein

[Pathways of the targets]
  Peptidoglycan biosynthesis (ko00550)

[Class]
  Antibacterial
  DG01710  beta-Lactam antibiotic
  DG01714  Cephalosporin skeleton group
  DG01488  Cephem
  DG01777  Fourth-generation cephalosporin
  DG01804  Oxyimino beta-lactam

This drug is Cefepime hydrochloride (USP).
KEGG drug D01157
Also called: Cefepime dihydrochloride hydrate (JP18); Maxipime (TN)

[Products]
  CEFEPIME (Apotex Corp.), CEFEPIME (Apotex Corp.), CEFEPIME (Apotex Corp.), CEFEPIME (Fresenius Kabi USA), CEFEPIME (Hospira), CEFEPIME (Qilu Pharmaceutical), CEFEPIME (SAMSON MEDICAL TECHNOLOGIES LLC), CEFEPIME (Sagent Pharmaceuticals), CEFEPIME (WG Critical Care), CEFEPIME (WG Critical Care), CEFEPIME HYDROCHLORIDE (Hikma Pharmaceuticals USA)

[Classification]
  Anatomical Therapeutic Chemical (ATC) classification > J ANTIINFECTIVES FOR SYSTEMIC USE > J01 ANTIBACTERIALS FOR SYSTEMIC USE > J01D OTHER BETA-LACTAM ANTIBACTERIALS > J01DE Fourth-generation cephalosporins > J01DE01 Cefepime
  USP drug classification > Antibacterials > Beta-lactam, Cephalosporins > Cefepime
  Therapeutic category of drugs in Japan > 6  Agents against pathologic organisms and parasites > 61  Antibiotics > 613  Acting mainly on gram-positive and gram-negative bacteria > 6132  Cephem antibioitics
  Drug groups > Antibacterial > DG01710  beta-Lactam antibiotic > DG01714  Cephalosporin skeleton group > DG01488  Cephem > DG00586  Cefepime
  Drug groups > Antibacterial > DG01777  Fourth-generation cephalosporin > DG00586  Cefepime
  Drug groups > Antibacterial > DG01804  Oxyimino beta-lactam > DG00586  Cefepime
  Drug classes > Antibacterial > DG01488  Cephem
  Antimicrobials > Antibacterials > Cell wall biosynthesis inhibitor, beta-lactam > Fourth-generation cephalosporin
  Drugs listed in the Japanese Pharmacopoeia > Chemicals

[Comment]
  Same as: C12557
  Therapeutic category: 6132
  ATC code: J01DE01
  Chemical structure group: DG00586
  Product (DG00586): D01157<JP/US>

[Cross-references]
  CAS: 123171-59-5
  PubChem: 7848220
  LigandBox: D01157
